BRCA1 A complex
Homo sapiens, CORUM

Functions: cell cycle checkpoint signaling; nucleus; DNA repair; response to radiation
Disease: BRCA1 is involved in breast cancer.
Purification: coimmunoprecipitation
Reference: PMID 17525340

Subunits (4):
- ABRAXAS1 (abraxas 1, BRCA1 A complex subunit): BRCA1-A complex subunit Abraxas 1
- BARD1 (BRCA1 associated RING domain 1): BRCA1-associated RING domain protein 1
- BRCA1 (BRCA1 DNA repair associated): Breast cancer type 1 susceptibility protein
- UIMC1 (ubiquitin interaction motif containing 1): BRCA1-A complex subunit RAP80
